Reaction: H(+) (MNXM1) [side 1] + ADP (MNXM40333) [side 1] + trehalose-cis-methoxy-mono-mycolate (MNXM7829) [side 2] + phosphate (MNXM9) [side 1] = ATP (MNXM3) [side 1] + trehalose-cis-methoxy-mono-mycolate (MNXM7829) [side 1] + H2O (WATER) [side 1]
Mass and charge balanced. Transport between compartments.

The same reaction in each source database:
- MetaCyc: ATP [inside] + trehalose-cis-methoxy-mono-mycolate [inside] + H2O [inside] => ADP [inside] + trehalose-cis-methoxy-mono-mycolate [outside] + phosphate [inside] + H+ [inside]
- ModelSEED: H2O [inside] + ATP [inside] + trehalose-cis-methoxy-mono-mycolate [inside] = ADP [inside] + Phosphate [inside] + H+ [inside] + trehalose-cis-methoxy-mono-mycolate [outside]

Names: trehalose-cis-methoxy-mono-mycolate transport; RXN1G-470.cp
EC numbers: 3.6.3.-; 7.5.2
Source identifiers: MetaCyc RXN1G-470, ModelSEED rxn26663
MetaNetX MNXR123579
